Caption: Hypothetical route of limonoid biosynthesis. Predictions of the major biosynthetic steps required for the biosynthesis of limonoids. The triterpene precursor 2,3-oxidosqualene is proposed to be cyclized to an unconfirmed tetracyclic triterpene scaffold. The structure of ring-intact limonoids implicates a tetracyclic triterpene precursor of either the euphane (20R) or tirucallane (20S) type. Retrosynthetic discrimination between these 2 side chains is impossible based on limonoid structures, because the formation of the furan ring eradicates any remnants of the precursor’s C20 stereochemistry. However, predictions can be made based on the immediate precursors of limonoids (protolimonoids); for instance, the C20 carbon of melianol (4) has been assigned (although not yet confirmed by X-ray crystallography) as the S configuration which implies a tirucallane precursor (). Further, the C7-8 alkene of certain protolimonoids suggests the most likely triterpene precursor is in fact tirucalla-7,24-dien-3β-ol (1), as indicated by the retrosynthetic arrow (*), rather than tirucallol itself. Biosynthesis of limonoids from triterpene scaffolds is predicted to occur through protolimonoid structures such as melianol (4) and requires 2 major biosynthetic steps: scaffold rearrangements and furan ring formation accompanied by loss of 4 carbons. Scaffold rearrangement is proposed to be initiated by epoxidation of the C7 double bond (C7-8 epoxide) and furan ring formation could feasibly be initiated through oxidation and cyclization of the C20 tail (melianol) (4). The diversity of isolated protolimonoid structures has led to different predictions of the order of these 2 events (, ). The hemiacetal side chains of isolated protolimonoids such as melianol (4) suggest a Paal-Knorr-like (, ) route to the furan ring of limonoids. Isolation of nimbocinone from A. indica (SI Appendix, Fig. S1) (), a feasible degradation product of this route (**), further supports conversion of protolimonoids to ring-intact limonoids through this mechanism. The ring-intact 7-deacetylazadirone has been isolated from both Meliaceae () and Rutaceae () species. Numerous further chemical transformations are required for the formation of seco-ring limonoid derivatives. In the Rutaceae, radioactive [14C]-labeling experiments in C. limon (lemon) have helped to delineate the late stages of the pathway, proving that nomilin can be biosynthesised in the stem and converted into other limonoids such as limonin and obacunone (SI Appendix, Fig. S1) elsewhere in the plant (–).
Paper: Identification of key enzymes responsible for protolimonoid biosynthesis in plants: Opening the door to azadirachtin production. Hannah Hodgson, et al. Proc Natl Acad Sci U S A. 2019 Aug 20;116(34):17096-17104. PMC6708365, Fig. 1
Pathway figure: Hypothetical route of limonoid biosynthesis
